MNXR181694: aldehyde dehydrogenase [NAD(P)+]

Reaction: NADH + (5Z,8Z,11Z,14Z)-eicosatetraenoate = Eicosanal + NAD(+) + H2O
Not balanced or not checked.
Compounds:
- NADH (MNXM10; chebi:57945), C21H27N7O14P2, charge -2, SMILES NC(=O)C1=CN([C@@H]2O[C@H](COP(=O)([O-])OP(=O)([O-])OC[C@H]3O[C@@H](N4C=NC5=C4N=CN=C5N)[C@H](O)[C@@H]3O)[C@@H](O)[C@H]2O)C=CC1
- (5Z,8Z,11Z,14Z)-eicosatetraenoate (MNXM1107770; chebi:32395), C20H31O2, charge -1, SMILES CCCCC/C=C\C/C=C\C/C=C\C/C=C\CCCC(=O)[O-]
- Eicosanal (MNXM51868; chebi:196292), C20H40O, charge 0, SMILES CCCCCCCCCCCCCCCCCCCC=O
- NAD(+) (MNXM8; chebi:57540), C21H26N7O14P2, charge -1, SMILES NC(=O)C1=CC=C[N+]([C@@H]2O[C@H](COP(=O)([O-])OP(=O)([O-])OC[C@H]3O[C@@H](N4C=NC5=C4N=CN=C5N)[C@H](O)[C@@H]3O)[C@@H](O)[C@H]2O)=C1
- H2O (WATER; mnx:WATER), H2O, charge 0, SMILES [H]O[H]
EC numbers: 1.2.1.5 (aldehyde dehydrogenase [NAD(P)(+)])

The same reaction in each source database:
- ModelSEED rxn36376 (aldehyde dehydrogenase [NAD(P)+]; ALDEHYDE-DEHYDROGENASE-NADORNOP+-RXN.c.metaexp.ARACHIDONIC_ACID_CPD-7882_NAD_NADH; ALDH; aldehyde:NAD(P)+ oxidoreductase): H2O + NAD + eicosanal = NADH + 10 H+ + Arachidonate
